Pathway figure: ATM’s Role in the Repair of DNA Double-Strand Breaks
Paper: ATM’s Role in the Repair of DNA Double-Strand Breaks. Atsushi Shibata, et al. Genes (Basel). 2021 Sep;12(9):1370. PMC8466060, F5

Caption: Summary highlighting the 4 pathways discussed in the text by which ATM influences the repair of DSBs. The impact on the level or fidelity of DSB repair in each pathway is shown by brackets; the type of cell affected is highlighted in red. Additional impacts of ATM, such as its role in regulating apoptosis, may also influence survival levels in response to DSBs but here we focus on pathways that influence DSB repair.
